Glycoprotein metabolism in Saccharomyces cerevisiae S288C
Subsystem of OptFlux repository model iIN800, a genome-scale metabolic model of Saccharomyces cerevisiae S288C. It holds 15 reactions and 15 genes.

reaction | equation | compartment | EC | gene rule | PMID
Alpha-1,2 mannosyltransferase KTR1 | 2 GDP-mannose_C16H25N5O16P2 + beta-D-mannosyldiacetylchitobiosyldiphosphodolichol_C37H66N2O22P2 → 2 GDP_C10H15N5O11P2 + alpha-D-mannosyl-beta-D-mannosyl-diacetylchitobiosyldiphosphodolichol_C53H92N2O27P2 | cytosol | 2.4.1.131 | KTR1 | -
Probable mannosyltransferase KTR3 | 2 GDP-mannose_C16H25N5O16P2 + beta-D-mannosyldiacetylchitobiosyldiphosphodolichol_C37H66N2O22P2 → 2 GDP_C10H15N5O11P2 + alpha-D-mannosyl-beta-D-mannosyl-diacetylchitobiosyldiphosphodolichol_C53H92N2O27P2 | cytosol | 2.4.1.131 | KTR3 | -
Probable mannosyltransferase KTR2 | 2 GDP-mannose_C16H25N5O16P2 + beta-D-mannosyldiacetylchitobiosyldiphosphodolichol_C37H66N2O22P2 → 2 GDP_C10H15N5O11P2 + alpha-D-mannosyl-beta-D-mannosyl-diacetylchitobiosyldiphosphodolichol_C53H92N2O27P2 | cytosol | 2.4.1.131 | KTR2 | -
Probable mannosyltransferase KTR4 | 2 GDP-mannose_C16H25N5O16P2 + beta-D-mannosyldiacetylchitobiosyldiphosphodolichol_C37H66N2O22P2 → 2 GDP_C10H15N5O11P2 + alpha-D-mannosyl-beta-D-mannosyl-diacetylchitobiosyldiphosphodolichol_C53H92N2O27P2 | cytosol | 2.4.1.131 | KTR4 | -
Mannosyltransferase KTR6 | 2 GDP-mannose_C16H25N5O16P2 + beta-D-mannosyldiacetylchitobiosyldiphosphodolichol_C37H66N2O22P2 → 2 GDP_C10H15N5O11P2 + alpha-D-mannosyl-beta-D-mannosyl-diacetylchitobiosyldiphosphodolichol_C53H92N2O27P2 | cytosol | 2.4.1.131 | KTR6 | -
Dolichol kinase | dolichol_C15H28O + CTP_C9H16N3O14P3 → CDP_C9H15N3O11P2 + dolichyl phosphate | cytosol | 2.7.1.108 | SEC59 | -
Dolichol-phosphate mannosyltransferase | GDP-mannose_C16H25N5O16P2 + dolichyl phosphate → GDP_C10H15N5O11P2 + dolichyl phosphate D-mannose_C31H55O9P | cytosol | 2.4.1.83 | DPM1 | -
Dolichyl-phosphate-mannose--protein mannosyltransferase 6 | dolichyl phosphate D-mannose_C31H55O9P → mannan_C6H10O5 + dolichyl phosphate | cytosol | 2.4.1.109 | PMT6 | -
Dolichyl-phosphate-mannose--protein mannosyltransferase 4 | dolichyl phosphate D-mannose_C31H55O9P → mannan_C6H10O5 + dolichyl phosphate | cytosol | 2.4.1.109 | PMT4 | -
Dolichyl-phosphate-mannose--protein mannosyltransferase 5 | dolichyl phosphate D-mannose_C31H55O9P → mannan_C6H10O5 + dolichyl phosphate | cytosol | 2.4.1.109 | PMT5 | -
Dolichyl-phosphate-mannose--protein mannosyltransferase 2 | dolichyl phosphate D-mannose_C31H55O9P → mannan_C6H10O5 + dolichyl phosphate | cytosol | 2.4.1.109 | PMT2 | -
Dolichyl-phosphate-mannose--protein mannosyltransferase 3 | dolichyl phosphate D-mannose_C31H55O9P → mannan_C6H10O5 + dolichyl phosphate | cytosol | 2.4.1.109 | PMT3 | -
Dolichyl-phosphate-mannose--protein mannosyltransferase 1 | dolichyl phosphate D-mannose_C31H55O9P → mannan_C6H10O5 + dolichyl phosphate | cytosol | 2.4.1.109 | PMT1 | -
Probable mannosyltransferase YUR1 | 2 GDP-mannose_C16H25N5O16P2 + beta-D-mannosyldiacetylchitobiosyldiphosphodolichol_C37H66N2O22P2 → 2 GDP_C10H15N5O11P2 + alpha-D-mannosyl-beta-D-mannosyl-diacetylchitobiosyldiphosphodolichol_C53H92N2O27P2 | cytosol | 2.4.1.131 | YUR1 | -
Glycolipid 2-alpha-mannosyltransferase | 2 GDP-mannose_C16H25N5O16P2 + beta-D-mannosyldiacetylchitobiosyldiphosphodolichol_C37H66N2O22P2 → 2 GDP_C10H15N5O11P2 + alpha-D-mannosyl-beta-D-mannosyl-diacetylchitobiosyldiphosphodolichol_C53H92N2O27P2 | cytosol | 2.4.1.131 | KRE2 | -